A KEGG organism pathway
Organism: Homo sapiens (human) (Eukaryotes > Animals > Mammals > Primates)

Reactions:
2-Oxoadipate <=> L-2-Aminoadipate. L-2-Aminoadipate + 2-Oxoglutarate <=> 2-Oxoadipate + L-Glutamate (R01939, EC 2.6.1.39). Catalysed by kynurenine/2-aminoadipate aminotransferase: AADAT (51166).

Other genes on the map:
ACO2 (50): aconitase 2 [K01681; EC 4.2.1.3]
ACO1 (48): aconitase 1 [K01681; EC 4.2.1.3]
ALDH7A1 (501): aldehyde dehydrogenase 7 family member A1 [K14085; EC 1.2.1.31, 1.2.1.8, 1.2.1.3]

The pathway described above: Lysine biosynthesis - Homo sapiens (human)
KEGG pathway hsa00300
Class: Metabolism > Amino acid metabolism
